Equation: L-alloisoleucine + holo-[CmaA peptidyl-carrier protein] + ATP = L-alloisoleucyl-[CmaA peptidyl-carrier protein] + AMP + diphosphate
Left side:
- L-alloisoleucine [L-alloisoleucine zwitterion]: CHEBI:85338; formula C6H13NO2, charge 0; SMILES CC[C@@H](C)[C@H]([NH3+])C(=O)[O-]
- holo-[CmaA peptidyl-carrier protein]: GENERIC:11297; reactive part O-(pantetheine-4'-phosphoryl)-L-serine residue (CHEBI:64479)
- ATP [ATP(4−)]: CHEBI:30616; formula C10H12N5O13P3, charge -4; SMILES Nc1ncnc2c1ncn2[C@@H]1O[C@H](COP(=O)([O-])OP(=O)([O-])OP(=O)([O-])[O-])[C@@H](O)[C@H]1O
Right side:
- L-alloisoleucyl-[CmaA peptidyl-carrier protein]: GENERIC:11295; reactive part O-(S-L-alloisoleucylpantetheine-4'-phosphoryl)serine residue (CHEBI:85339)
- AMP [adenosine 5'-monophosphate(2−)]: CHEBI:456215; formula C10H12N5O7P, charge -2; SMILES Nc1ncnc2c1ncn2[C@@H]1O[C@H](COP(=O)([O-])[O-])[C@@H](O)[C@H]1O
- diphosphate [diphosphate(3−)]: CHEBI:33019; formula HO7P2, charge -3; SMILES O=P([O-])([O-])OP(=O)([O-])O
Reaction SMILES (left to right): CC[C@@H](C)[C@H]([NH3+])C(=O)[O-].*N[C@@H](COP(=O)([O-])OCC(C)(C)[C@@H](O)C(=O)NCCC(=O)NCCS)C(*)=O.NC1=NC=NC2=C1N=CN2[C@@H]1O[C@H](COP(=O)([O-])OP(=O)([O-])OP(=O)([O-])[O-])[C@@H](O)[C@H]1O>>*N[C@@H](COP(=O)([O-])OCC(C)(C)[C@@H](O)C(=O)NCCC(=O)NCCSC(=O)[C@@H]([NH3+])[C@H](C)CC)C(*)=O.NC1=NC=NC2=C1N=CN2[C@@H]1O[C@H](COP(=O)([O-])[O-])[C@@H](O)[C@H]1O.O=P([O-])([O-])OP(=O)([O-])O
Status: approved, chemically balanced.

Enzymes curated in Swiss-Prot (1 proteins, 1 organisms):
- Pseudomonas savastanoi pv. glycinea (Pseudomonas syringae pv. glycinea): CmaA (Q6TNA5; experimental; PMID:14679222)

Literature: PMID:14679222

Enzyme classification: EC 6.2.1.46, L-allo-isoleucine--holo-[CmaA peptidyl-carrier protein] ligase
Cross-references: KEGG R11084; MetaCyc RXN-16278
Rhea entry RHEA:45624.
